EIF2S1: innate immunity interactions
Curated in InnateDB. Organism: Homo sapiens.

RNF2 (RING1B) physically associates with EIF2S1 (physical association). anti bait coimmunoprecipitation, epithelial cell, prostate gland, PMID 24457600